Flow chart of the RANKL signalling pathway, illustrating the dependence of osteoclasts on osteoblasts for their function, and the role of MCP-1, MIP-1A and IL-6
The role of osteoblast cells in the pathogenesis of unicameral bone cysts. Alexander Aarvold, et al. J Child Orthop. 2012 Aug;6(4):339-346. PMC3425701, F5

Flow chart of the RANKL signalling pathway, illustrating the dependence of osteoclasts on osteoblasts for their function, and the role of MCP-1, MIP-1α and IL-6

Automatic matches of the figure's words to Homo sapiens gene names (unchecked): PRKAR1B, PRKAR1A, PRKAR2A, PRKAR2B, PRKACG, CCL3, PRKACA, CCL2, TNFSF11, PRKACB
